Phb, prohibitin (Macaca mulatta)
================================

Lipid-related gene in the LIPID MAPS Proteome Database (LMP012502). Gene ID 25344. UniProt P67779.

Alternate names: prohibitin;
Map Location: chromosome:10
Summary: inhibits entry into S phase of the mitotic cell cycle; involved in negative regulation of cell proliferation [RGD, Feb 2006]
GO process: DNA replication (IEA); negative regulation of apoptotic process (IMP); negative regulation of cell proliferation (IMP); organ regeneration (IEP); ovarian follicle atresia (IEP); ovarian follicle development (IEP); response to cytokine (IEP); response to drug (IEP); response to ethanol (IEP); response to immobilization stress (IEP); response to peptide hormone (IEP)
GO component: cytoplasm (IDA); extrinsic component of mitochondrial outer membrane (IDA); mitochondrial crista (IDA); mitochondrion (IDA); nucleus (IDA)
Domains: Band 7 protein; Prohibitin